Complex: Tank-Usp10-Zc3h12a complex
Organism: Mus musculus
Source: CORUM 5.0

Subunits:
Tank
Usp10
Zc3h12a